MNXR199584: reaction in the MetaNetX namespace

Reaction: (3-methyl-2-oxobutanoyl)adenylate + a holo-[3-methyl-2-oxobutanoyl-carrier protein] = a 3-methyl-2-oxobutanoyl-[3-methyl-2-oxobutanoyl-carrier protein] + H(+) + AMP
Mass and charge balanced.
Compounds:
- (3-methyl-2-oxobutanoyl)adenylate (MNXM1559616; metacycM:CPD-25320), C15H19N5O9P, charge -1, SMILES CC(C)C(=O)C(=O)OP(=O)([O-])OC[C@H]1O[C@@H](N2C=NC3=C2N=CN=C3N)[C@H](O)[C@@H]1O
- a holo-[3-methyl-2-oxobutanoyl-carrier protein] (MNXM1562914; metacycM:Holo-3-methyl-2-oxobutanoyl-Carrier-Proteins), C14H25N3O8PS*2, charge -1, SMILES [*]N[C@@H](COP(=O)([O-])OCC(C)(C)[C@@H](O)C(=O)NCCC(=O)NCCS)C([*])=O
- a 3-methyl-2-oxobutanoyl-[3-methyl-2-oxobutanoyl-carrier protein] (MNXM1562793; metacycM:Charged-3-methyl-2-oxobutanoyl-Carrier-Proteins), C19H31N3O10PS*2, charge -1, SMILES [*]N[C@@H](COP(=O)([O-])OCC(C)(C)[C@@H](O)C(=O)NCCC(=O)NCCSC(=O)C(=O)C(C)C)C([*])=O
- H(+) (MNXM1; mnx:PROTON), H, charge 1, SMILES [H+]
- AMP (MNXM728294; chebi:456215), C10H12N5O7P, charge -2, SMILES NC1=NC=NC2=C1N=CN2[C@@H]1O[C@H](COP(=O)([O-])[O-])[C@@H](O)[C@H]1O

The same reaction in each source database:
- MetaCyc RXN-22848: (3-methyl-2-oxobutanoyl)adenylate + a holo-[3-methyl-2-oxobutanoyl-carrier protein] => a 3-methyl-2-oxobutanoyl-[3-methyl-2-oxobutanoyl-carrier protein] + AMP + H+
